Lipoprotein biosynthesis (signal peptide cleavage) in Alteromonas mediterranea (strain DSM 17117 / CIP 110805 / LMG 28347 / Deep ecotype)

Class: Protein modification

Member: Lipoprotein signal peptidase, gene lspA (MADE_1012655), UniProt B4RVP1, EC 3.4.23.36
  Release of signal peptides from bacterial membrane prolipoproteins. Hydrolyzes -Xaa-Yaa-Zaa-|-(S,diacylglyceryl)Cys-, in which Xaa is hydrophobic (preferably Leu), and Yaa (Ala or Ser) and Zaa (Gly or Ala) have small, neutral side chains.
  Location: Cell inner membrane; Multi-pass membrane protein
  Function: This protein specifically catalyzes the removal of signal peptides from prolipoproteins.
  Evidence for the pathway: by sequence model
